Astrocytosis
Organism: Homo sapiens
Source: DisGeNet, disease

Members (16):
- BDNF, FGF2, GFAP, GRM8, ITGA1, ITGA2, ITGA4, ITGA5, ITGB1, ITGB3, ITGB4, KCNK3, MAPK1, MAPK3, TNFRSF21, TNR